Biotransformation rule bt0420: Nitroguanidine derivative -> Urea derivative (EAWAG-BBD)

Aerobic Likelihood: Neutral
EAWAG-BBD Reaction(s):
Not found
Comments:
This rule handles the 'magic nitro' pathway and includes reduction of nitroguanidine to the corresponding aminoguanidine derivative, cleavage of the amine to form a guanidine metabolite, and hydrolysis to yield the urea derivative (Pandey et al., 2009).